Equation: 3-O-(beta-D-GlcA-(1->3)-beta-D-Gal-(1->3)-beta-D-Gal-(1->4)-beta-D-Xyl)-L-seryl-[protein] + UDP-N-acetyl-alpha-D-glucosamine = 3-O-(alpha-D-GlcNAc-(1->4)-beta-D-GlcA-(1->3)-beta-D-Gal-(1->3)-beta-D-Gal-(1->4)-beta-D-Xyl)-L-seryl-[protein] + UDP + H(+)
Left side:
- 3-O-(beta-D-GlcA-(1->3)-beta-D-Gal-(1->3)-beta-D-Gal-(1->4)-beta-D-Xyl)-L-seryl-[protein]: GENERIC:12573; reactive part 3-O-(beta-D-glucuronosyl-(1->3)-beta-D-galactosyl-(1->3)-beta-D-galactosyl-(1->4)-beta-D-xylosyl)-L-serine residue (CHEBI:132093)
- UDP-N-acetyl-alpha-D-glucosamine [UDP-N-acetyl-α-D-glucosamine(2−)]: CHEBI:57705; formula C17H25N3O17P2, charge -2; SMILES CC(=O)N[C@H]1[C@@H](OP(=O)([O-])OP(=O)([O-])OC[C@H]2O[C@@H](n3ccc(=O)[nH]c3=O)[C@H](O)[C@@H]2O)O[C@H](CO)[C@@H](O)[C@@H]1O
Right side:
- 3-O-(alpha-D-GlcNAc-(1->4)-beta-D-GlcA-(1->3)-beta-D-Gal-(1->3)-beta-D-Gal-(1->4)-beta-D-Xyl)-L-seryl-[protein]: GENERIC:12574; reactive part 3-O-(N-acetyl-alpha-D-glucosaminyl-(1->4)-beta-D-glucuronosyl-(1->3)-beta-D-galactosyl-(1->3)-beta-D-galactosyl-(1->4)-beta-D-xylosyl)-L-serine residue (CHEBI:132104)
- UDP [UDP(3−)]: CHEBI:58223; formula C9H11N2O12P2, charge -3; SMILES O=c1ccn([C@@H]2O[C@H](COP(=O)([O-])OP(=O)([O-])[O-])[C@@H](O)[C@H]2O)c(=O)[nH]1
- H(+) [hydron]: CHEBI:15378; formula H, charge 1; SMILES [H+]
Reaction SMILES (left to right): *N[C@@H](CO[C@@H]1OC[C@@H](O[C@@H]2O[C@H](CO)[C@H](O)[C@H](O[C@@H]3O[C@H](CO)[C@H](O)[C@H](O[C@@H]4O[C@H](C(=O)[O-])[C@@H](O)[C@H](O)[C@H]4O)[C@H]3O)[C@H]2O)[C@H](O)[C@H]1O)C(*)=O.CC(=O)N[C@H]1[C@@H](OP(=O)([O-])OP(=O)([O-])OC[C@H]2O[C@@H](N3C=CC(=O)NC3=O)[C@H](O)[C@@H]2O)O[C@H](CO)[C@@H](O)[C@@H]1O>>*N[C@@H](CO[C@@H]1OC[C@@H](O[C@@H]2O[C@H](CO)[C@H](O)[C@H](O[C@@H]3O[C@H](CO)[C@H](O)[C@H](O[C@@H]4O[C@H](C(=O)[O-])[C@@H](O[C@H]5O[C@H](CO)[C@@H](O)[C@H](O)[C@H]5NC(C)=O)[C@H](O)[C@H]4O)[C@H]3O)[C@H]2O)[C@H](O)[C@H]1O)C(*)=O.O=C1C=CN([C@@H]2O[C@H](COP(=O)([O-])OP(=O)([O-])[O-])[C@@H](O)[C@H]2O)C(=O)N1.[H+]
Status: approved, chemically balanced.

Enzymes curated in Swiss-Prot (6 proteins, 4 organisms):
- Caenorhabditis elegans: rib-2 (O01705; experimental; PMID:11121397, PMID:17237233)
- Drosophila melanogaster (Fruit fly): botv (Q9XZ08; experimental; PMID:11832488)
- Homo sapiens (Human): EXTL3 (O43909; experimental; PMID:11390981, PMID:35676258, PMID:28132690, PMID:28148688); EXTL2 (Q9UBQ6; by similarity)
- Mus musculus (Mouse): Extl2 (Q9ES89; experimental; PMID:12562774); Extl3 (Q9WVL6; by similarity)

Literature: PMID:11121397, PMID:12562774, PMID:10318803, PMID:11832488

Enzyme classification: EC 2.4.1.223, glucuronosyl-galactosyl-proteoglycan 4-alpha-N-acetylglucosaminyltransferase
Gene Ontology function: GO:0001888 glucuronyl-galactosyl-proteoglycan 4-alpha-N-acetylglucosaminyltransferase activity
Cross-references: MetaCyc 2.4.1.223-RXN; KEGG R05930; KEGG R07397
Rhea entry RHEA:16221.
